Action of immune checkpoint inhibitors (ICIs)
Imaging of Adverse Events Related to Checkpoint Inhibitor Therapy. Vanina Vani, et al. Diagnostics (Basel). 2020 Apr;10(4):216. PMC7235714, Figure 1

Mechanism of action of immune checkpoint inhibitors (ICIs). The binding together of MHC-peptide (peptide = tumor antigen) and TCR activates the anti-cancer pathway of T-cell–mediated immune response. The binding of CTLA-4 to its ligand and PD-1 to PD-L1, on the contrary, inhibit the anti-cancer pathway. The binding of monoclonal antibodies, such as ICIs, to CTLA-4, PD-1 or PD-L1 prevent the deactivation of the anti-cancer pathway.
